Proposed working model for illustrating the regulatory role of abscisic acid (ABA)-responsive TrMYB33-TrSAMS1 module in spermidine (Spd) accumulation under drought stress
The White Clover TrMYB33-TrSAMS1 Module Contributes to Drought Tolerance by Modulation of Spermidine Biosynthesis via an ABA-Dependent Pathway. Youzhi Zhang, et al. Int J Mol Sci. 2024 Jul;25(13). PMC11241196, F10

A proposed working model for illustrating the regulatory role of abscisic acid (ABA)-responsive TrMYB33-TrSAMS1 module in spermidine (Spd) accumulation under drought stress. Drought increases endogenous ABA, which subsequently starts the ABA signaling-transduction pathway by promoting the release and activation of TrMYB33. As a result, TrMYB33 consecutively positively regulates the expression of TrSAMS1 by directly and specifically binding to the MYB binding sites and activating the promoter, bringing about upregulation of TrSAMS1, which is then joined into the metabolic pathway to promote Spd production. The “TAACCA” MYB binding site is shown in blue circle; mRNA of TrSAMS1 is shown as a green line; while the TrSAMS1 proteins are shown using the blue curved lines
